Biosynthesis of methanobactin in Methylosinus trichosporium OB3b

Organism: Methylosinus trichosporium OB3b (NCBI taxon 595536)
Biosynthetic class: ribosomal, RiPP
Locus: NZ_CP023737.1, positions 1498747-1508549
Annotation: completeness unknown, quality questionable.

Compounds
- methanobactin: C44H58N12O16S5, 1170.2697 Da; SMILES CC(C)OC(=O)C1=NC(=C(N1)O)SC(=O)NCC(=O)N[C@@H](CO)C(=O)N[C@H]2CSSC[C@H](NC(=O)[C@@H](NC(=S)C3=C(N=C(N3)C4CCCN4C(=O)[C@@H](NC2=O)CC5=CC=C(C=C5)O)O)CO)C(=O)N[C@@H](CCSC)C(=O)O; bioactivity: antibacterial at 5.0 mg/mL; database ids pubchem:135659045

Genes, in cluster order
- CQW49_RS07145 (WP_003614736.1): di-heme enzyme
- CQW49_RS07150 (WP_003614734.1): metallo-mystery pair system four-Cys motif protein
- CQW49_RS07155 (WP_244441328.1): histidinol-phosphate transaminase. predicted role: biosynthetic, additional; domain order Aminotran_1_2; EC 2.6.1.9
- CQW49_RS07160 (WP_003614730.1): MATE family efflux transporter. predicted role: transport
- mbnC (CQW49_RS07165, WP_003614727.1): methanobactin biosynthesis cassette protein MbnC. predicted role: biosynthetic; domains MbnC
- mbnB (CQW49_RS07170, WP_065083569.1): methanobactin biosynthesis cassette protein MbnB. predicted role: biosynthetic; domains DUF692

References: PMID 29567715, doi:10.2991/meici-15.2015.56